MNXR203331: 2-methoxy-6-polyprenylphenol 4-hydroxylase

Reaction: 2 oxidized [2Fe-2S]-[ferredoxin] + 2-methoxy-6-(all-trans-octaprenyl)benzene-1,4-diol + H2O = 2 reduced [2Fe-2S]-[ferredoxin] + 2-methoxy-6-(all-trans-octaprenyl)phenol + O2
Not balanced or not checked.
EC numbers: 1.14.15.46 (2-methoxy-6-polyprenylphenol 4-hydroxylase)

The same reaction in each source database:
- Rhea 81287: 2-methoxy-6-(all-trans-octaprenyl)phenol + 2 reduced [2Fe-2S]-[ferredoxin] + O2 + 2 H(+) = 2-methoxy-6-(all-trans-octaprenyl)benzene-1,4-diol + 2 oxidized [2Fe-2S]-[ferredoxin] + H2O
